Congenital adrenal hyperplasia
KEGG disease H00216
Category: Endocrine and metabolic disease

Congenital adrenal hyperplasia (CAH) is a group of monogenic autosomal recessive disorders due to an enzyme deficiency in steroid biosynthesis. All the adrenal hyperplasia syndromes are examples of mixed hypo- and hyperadrenocorticism.

Genes
- STAR (steroidogenic acute regulatory protein)
- HSD3B2 (hydroxy-delta-5-steroid dehydrogenase, 3 beta- and steroid delta-isomerase 2)
- CYP21A2 (cytochrome P450 family 21 subfamily A member 2)
- CYP11B1 (cytochrome P450 family 11 subfamily B member 1)
- CYP17A1 (cytochrome P450 family 17 subfamily A member 1)

Pathways
- Steroid hormone biosynthesis (hsa00140)

Networks
- Steroid hormone biosynthesis (nt06019)

Drugs
- Triamcinolone acetonide
- Dexamethasone
- Dexamethasone sodium phosphate
- Prednisolone
- Prednisolone sodium phosphate
- Prednisone
- Methylprednisolone
- Methylprednisolone sodium succinate
- Methylprednisolone acetate
- Cortisone acetate
- Crinecerfont

Parent group
- 46,XY disorder of sex development due to testosterone secretion defect
- Male hypogonadism

Subgroups
- Adrenal insufficiency, congenital, with 46XY sex reversal, partial or complete
- Disordered steroidogenesis due to cytochrome P450 oxidoreductase

Classification
- Human diseases in ICD-11 classification > 05 Endocrine, nutritional or metabolic diseases > Endocrine diseases > Disorders of the adrenal glands or adrenal hormone system > 5A71  Adrenogenital disorders
- Pathway-based classification of diseases > Lipid/glycolipid metabolism > nt06019  Steroid hormone biosynthesis

Cross-references
- ICD-11: 5A71.01
- MeSH: D000312
- OMIM: 201710 201810 201910 202010 202110

References
- Demirci C and Witchel SF. Congenital adrenal hyperplasia. Dermatol Ther 21:340-53 (2008) doi:10.1111/j.1529-8019.2008.00216.x
- Lin-Su K et al. Congenital adrenal hyperplasia in adolescents: diagnosis and management. Ann N Y Acad Sci 1135:95-8 (2008) doi:10.1196/annals.1429.021
- Charmandari E et al. Classic congenital adrenal hyperplasia and puberty. Eur J Endocrinol 151 Suppl 3:U77-82 (2004) doi:10.1530/eje.0.151U077
- Speiser PW and White PC. Congenital adrenal hyperplasia. N Engl J Med 349:776-88 (2003) doi:10.1056/NEJMra021561
- Williamson L et al. Linking Antley-Bixler syndrome and congenital adrenal hyperplasia: a novel case of P450 oxidoreductase deficiency. Am J Med Genet A 140A:1797-803 (2006) doi:10.1002/ajmg.a.31385
